Hydrogen sulfide biosynthesis in Geobacillus thermodenitrificans (strain NG80-2)

Class: Sulfur metabolism

Sub-pathway: sulfite from sulfate
Member: Adenosine 5'-phosphosulfate reductase, gene cysH (GTNG_0389), UniProt A4IKB7, EC 1.8.4.10
  [thioredoxin]-disulfide + sulfite + AMP + 2 H(+) = adenosine 5'-phosphosulfate + [thioredoxin]-dithiol [RHEA:21976]
  Cofactors: [4Fe-4S] cluster
  Location: Cytoplasm
  Function: Catalyzes the formation of sulfite from adenosine 5'-phosphosulfate (APS) using thioredoxin as an electron donor.
  Evidence for the pathway: by sequence model
Step 1 of 3: Sulfate adenylyltransferase, gene sat (GTNG_0387), UniProt A4IKB5, EC 2.7.7.4
  sulfate + ATP + H(+) = adenosine 5'-phosphosulfate + diphosphate [RHEA:18133]
  Evidence for the pathway: by sequence model

Sub-pathway: hydrogen sulfide from sulfite (NADPH route)
Step 1 of 1: Sulfite reductase [NADPH] hemoprotein beta-component, gene cysI (GTNG_1270), UniProt A4IMT6, EC 1.8.1.2
  hydrogen sulfide + 3 NADP(+) + 3 H2O = sulfite + 3 NADPH + 4 H(+) [RHEA:13801]
  Cofactors: siroheme, [4Fe-4S] cluster
  Evidence for the pathway: by sequence model
